MNXR181171: alcohol dehydrogenase [NAD(P)+]

Reaction: NADH (MNXM10) + (R)-(+)-citronellal (MNXM5387) = (-)-cis-carveol (MNXM6487) + NAD(+) (MNXM8)
Not balanced or not checked.
Compounds:
- NADH (MNXM10; chebi:57945), C21H27N7O14P2, charge -2, SMILES NC(=O)C1=CN([C@@H]2O[C@H](COP(=O)([O-])OP(=O)([O-])OC[C@H]3O[C@@H](N4C=NC5=C4N=CN=C5N)[C@H](O)[C@@H]3O)[C@@H](O)[C@H]2O)C=CC1
- (R)-(+)-citronellal (MNXM5387; chebi:299), C10H18O, charge 0, SMILES CC(C)=CCC[C@@H](C)CC=O
- (-)-cis-carveol (MNXM6487; chebi:227), C10H16O, charge 0, SMILES C=C(C)[C@@H]1CC=C(C)[C@H](O)C1
- NAD(+) (MNXM8; chebi:57540), C21H26N7O14P2, charge -1, SMILES NC(=O)C1=CC=C[N+]([C@@H]2O[C@H](COP(=O)([O-])OP(=O)([O-])OC[C@H]3O[C@@H](N4C=NC5=C4N=CN=C5N)[C@H](O)[C@@H]3O)[C@@H](O)[C@H]2O)=C1
EC numbers: 1.1.1.71 (alcohol dehydrogenase [NAD(P)(+)])

The same reaction in each source database:
- ModelSEED rxn35835 (alcohol dehydrogenase [NAD(P)+]; ALCOHOL-DEHYDROGENASE-NADP+-RXN.c.metaexp.CPD-10050_CPD-12885_NAD_NADH; alcohol dehydrogenase [NAD(P)]; alcohol:NAD(P)+ oxidoreductase; aldehyde reductase (NADPH/NADH); retinal reductase): NAD + 3 H+ + (4R,6R)-cis-Carveol = NADH + (R)-(+)-Citronellal
